alpha-1,3-rhamnosyltransferase WapR (wapR, PA5000)

Organism: Pseudomonas aeruginosa PAO1
Location: Cytoplasmic Membrane
General function: O antigen biosynthetic process, lipopolysaccharide core region biosynthetic process, lipopolysaccharide core region biosynthetic process, single-species biofilm formation, lipopolysaccharide transport
Specific function: transferase activity, transferase activity, transferring glycosyl groups, transferase activity, transferring glycosyl groups

Gene Ontology
Function: transferase activity; transferase activity, transferring glycosyl groups; transferase activity, transferring glycosyl groups
Process: O antigen biosynthetic process; lipopolysaccharide core region biosynthetic process; lipopolysaccharide core region biosynthetic process; single-species biofilm formation; lipopolysaccharide transport